Relations of Homo sapiens CIZ1 in Comparative Toxicogenomics Database, through Pathway Commons
This database curates links between chemicals and genes. Its gene-to-gene pairs are inferred by rule, often only because both genes are linked to the same chemical, so the cited papers may not show a direct effect.

CIZ1 has its expression controlled by INS [PMID 28628672].
CIZ1 has its state changed by OGA.
CIZ1 is affected by (-)-epigallocatechin 3-gallate [PMID 22079256]; 3-isobutyl-1-methyl-7H-xanthine [PMID 28628672]; 4,4'-sulfonyldiphenol [PMID 31601247]; FR900359 [PMID 37730182]; Selenium [PMID 19244175]; acrolein [PMID 32699268]; aflatoxin B1 [PMID 27153756, 30157460]; all-trans-retinoic acid [PMID 33167477]; alpha-pinene [PMID 32699268]; aristolochic acid A [PMID 33212167]; benzo[a]pyrene [PMID 27901495]; bisphenol A [PMID 25181051, 33670352]; bisphenol F [PMID 28628672]; cadmium atom [PMID 35301059]; cisplatin [PMID 21858171, 27594783]; cobalt dichloride [PMID 19376846]; coumarin [PMID 35688186]; cyclosporin A [PMID 20106945, 25562108]; dexamethasone [PMID 28628672]; dicrotophos [PMID 28302478]; doxorubicin [PMID 29803840]; enzyme inhibitor [PMID 23301498]; indometacin [PMID 28628672]; ozone [PMID 32699268]; paracetamol [PMID 29067470].
CIZ1 is affected by piroxicam [PMID 21858171]; potassium chromate [PMID 22079256]; rifampicin [PMID 24552687]; sunitinib [PMID 31533062]; valproic acid [PMID 29154799]; volatile organic compound [PMID 32699268].